Text mining of the figure suggests these Homo sapiens genes: EGFR, RICTOR, MYC, EIF4E, CDK4, CDK2

Caption: Pathway diagram of key effectors involved in glial neoplasia initiated by EGFR and PI3K in Drosophila, showing the pathway circuits driving cell cycle entry and progression, and protein translation. Positive regulators are indicated in blue and negative regulators are indicated in red. Arrows indicate pathway connections, although these connections are not necessarily direct. Adapted from ().
Paper: Drosophila melanogaster as a model system for human brain cancers. Renee D. Read. Glia. ;59(9):1364-1376. PMC3221733, Figure 3
Pathway figure: Drosophila melanogaster as a model system for human brain cancers
